Reaction: lactose 6-phosphate + 2 H(+) + Protein histidine = beta-lactose + Protein N(pi)-phospho-L-histidine
Mass and charge balanced.
Compounds:
- lactose 6-phosphate (MNXM1106813; chebi:79080), C12H21O14P, charge -2, SMILES O=P([O-])([O-])OC[C@H]1O[C@@H](O[C@H]2[C@H](O)[C@@H](O)C(O)O[C@@H]2CO)[C@H](O)[C@@H](O)[C@H]1O
- H(+) (MNXM1; mnx:PROTON), H, charge 1, SMILES [H+]
- Protein histidine (MNXM3704; keggC:C00615), C7H8N4O2*2, charge 0, SMILES [*]NC(=O)[C@H](CC1=CNC=N1)NC([*])=O
- beta-lactose (MNXM734837; chebi:36218), C12H22O11, charge 0, SMILES OC[C@H]1O[C@@H](O[C@H]2[C@H](O)[C@@H](O)[C@H](O)O[C@@H]2CO)[C@H](O)[C@@H](O)[C@H]1O
- Protein N(pi)-phospho-L-histidine (MNXM90093; keggC:C04261), C7H9N4O5P*2, charge 0, SMILES [*]NC(=O)[C@H](CC1=CN=CN1P(=O)(O)O)NC([*])=O

The same reaction in each source database:
- ModelSEED: beta-Lactose + Protein N-pros-phosphohistidine = Lactose-6-phosphate + Protein histidine

Names: Protein-N(pai)-phosphohistidine:sugar N(pai)-phosphotransferase; R04393
EC numbers: 2.7.1.69 (Transferred entry: 2.7.1.191, 2.7.1.192, 2.7.1.193, 2.7.1.194, 2.7.1.195, 2.7.1.196, 2.7.1.197, 2.7.1.198, 2.7.1.199, 2.7.1.200, 2.7.1.201, 2.7.1.202, 2.7.1.203, 2.7.1.204, 2.7.1.205, 2.7.1.206, 2.7.1.207 and 2.7.1.208)
Source identifiers: ModelSEED rxn15459
MetaNetX MNXR173377
